Phenyl-N-(sulfonatooxy)methanimidothioate
KEGG compound C22640

Properties
- Formula: C8H9NO4S2
- Exact mass: 246.9973
- Mol weight: 247.2914

Reactions
- Phenyl-N-(sulfonatooxy)methanimidothioate <=> Benzyl thiocyanate + Sulfate (R13132, EC 4.8.1.7)

Pathways
- Glucosinolate biosynthesis (map00966)
- Biosynthesis of secondary metabolites (map01110)
